NAD+ + CoA + (S)-Methyl-malonate semialdehyde => NADH + Propanoyl-CoA + CO2 ( Propanoate metabolism )
Source: INOH, through Pathway Commons. Organism: Homo sapiens.
Genes (1): ALDH6A1
Small molecules (4): (S)-methylmalonaldehydic acid; carbon dioxide; coenzyme A; propionyl-CoA
Pathway Commons derived these pairs by rule from the database's reactions. Any PMIDs belong to those reactions, and may not test the pair. Where INOH names a whole class, such as kinases, every member is listed, tested or not.

Network:
- Each of coenzyme A, propionyl-CoA, (S)-methylmalonaldehydic acid is consumed under control of ALDH6A1.
- Each of coenzyme A, (S)-methylmalonaldehydic acid is used to produce propionyl-CoA.
- propionyl-CoA is used to produce (S)-methylmalonaldehydic acid, coenzyme A.
- ALDH6A1 controls production of (S)-methylmalonaldehydic acid, coenzyme A; propionyl-CoA [PMID 1527093, 10947204].
- coenzyme A reacts with (S)-methylmalonaldehydic acid.
- propionyl-CoA reacts with carbon dioxide [PMID 6765947, 13752080, 16023992].